Pathway figure: Intracellular coenzymes as natural biomarkers for metabolic activities and mitochondrial anomalies
Paper: Intracellular coenzymes as natural biomarkers for metabolic activities and mitochondrial anomalies. Ahmed A Heikal. Biomark Med. ;4(2):241-263. PMC2905054, F2

Caption: In glycolysis, an alternative pathway for producing ATP under mitochondrial dysfunction, two ATP, two NAD+ and two pyruvate molecules are generated for each glucose molecule consumed via a series of ten catalyzed reactions. The high-energy electrons of glycolytic NAD+ are shuttled (via the malate–aspirate and glycerol-3-phosphate shuttles) into the mitochondria, while the final destination of the pyruvate molecules is the tricarboxylic acid cycle in the mitochondrial matrix. Oxidative phosphorylation involves a series of coupled enzyme complexes (I–IV) in the electron transport chain to generate a proton gradient across the inner mitochondrial membrane that activates the ATP synthase (complex V), which provide the majority of cellular ATP. In addition, the free electrons in the electron transport chain (especially from complex I and III) generate singlet oxygen species, which cause oxidative stress and the loss of ΔΨm in the absence of antioxidant defense mechanisms. The release of CytC from the inner mitochondrial membrane triggers apoptosis ANT: Adenine nucleotide translocator; CoQ: Coenzyme Q; CytC: Cytochrome C; FAD: Flavin adenine dinucleotide; FADH2: Reduced flavin adenine dinucleotide; IMM: Inner mitochondrial membrane; mPTP: Mitochondrial permeability transition pore; NADH: Reduced nicotinamide adenine dinucleotide; OMM: Outer mitochondrial membrane; TCA: Tricarboxylic acid; VDAC: Voltage-dependent anion channel; VDCC: Voltage-dependent calcium channel.
